Organism: Rattus norvegicus
Source: CORUM 5.0

Subunits:
1. Dpp6
2. Kcnd1

Complex: Kcnd1-Dpp6 channel complex